Oximes
Rattus norvegicus, Comparative Toxicogenomics Database, MeSH D010091

Effects on cell and tissue processes:
- Oximes inhibits the reaction [ethyl methylphosphonic acid analog results in decreased cholinesterase activity], in Brain (PMID 27387540)
- Oximes inhibits the reaction [isopropyl methylphosphonic acid analog results in decreased cholinesterase activity], in Brain (PMID 27387540)
